MRTFA
Organism: Homo sapiens
Identifier: Q969V6
Protein name: Myocardin-related transcription factor A

Regulation collected from pathway and interaction resources:
MAPK1 (Mitogen-activated protein kinase 1) inhibits MRTFA [HPRD, PhosphoSite, SIGNOR, iPTMnet, phosphoELM; PMID 18694962, 22139079]
MAPK3 (Mitogen-activated protein kinase 3) inhibits MRTFA [HPRD, PhosphoSite, SIGNOR, iPTMnet, phosphoELM; PMID 18694962, 22139079]
MAPK14 (Mitogen-activated protein kinase 14) acts on MRTFA [PhosphoSite; PMID 27492266]
MAPKAPK2 (MAP kinase-activated protein kinase 2) acts on MRTFA [PhosphoSite, REACH, RLIMS-P, iPTMnet; PMID 27492266]
SUMO1 (Small ubiquitin-related modifier 1) inhibits MRTFA [HPRD, Wang; PMID 16098147]
Signalling regulators without a cited paper, each activates MRTFA: APAF1 [Cui2007, Wang]; CFL1, DIAPH1 [Wang]
Signalling regulators without a cited paper, each acts on MRTFA: CDK2 [PhosphoSite, iPTMnet]
Signalling regulators without a cited paper, each inhibits MRTFA: SMARCA4 [Wang]
AR (Androgen receptor) regulates transcription of MRTFA [HTRIdb; PMID 20610535]
FOXO1 (Forkhead box protein O1) represses transcription of MRTFA [ReMap, TFactS, DoRothEA confidence D; PMID 20338229]
FOXP3 (Forkhead box protein P3) regulates transcription of MRTFA [HTRIdb; PMID 20554955]
hsa-miR-24-3p targets the mRNA of MRTFA [miRTarBase; PMID 32692361]
hsa-miR-411-3p targets the mRNA of MRTFA [miRTarBase; PMID 32464548]
hsa-miR-486 targets the mRNA of MRTFA [miRTarBase; PMID 32692361]
Phosphorylation at Ser312 by MAPKAPK2 [PhosphoSite, REACH, RLIMS-P; PMID 27492266]; MAPK14 [PhosphoSite]
Phosphorylation at Ser333 by MAPKAPK2 [PhosphoSite, REACH; PMID 27492266]; MAPK14 [PhosphoSite]
Phosphorylation at Ser454 by MAPK1 [HPRD, PhosphoSite, SIGNOR, phosphoELM; PMID 18694962, 22139079]; MAPK3 [HPRD, PhosphoSite, SIGNOR, phosphoELM; PMID 18694962, 22139079]
Phosphorylation at Thr573 by CDK2 [PhosphoSite]
Binding partners, no direction known: MRTFB [HPRD, SPIKE; PMID 14565952, 17145710]

Intercellular roles and location: intracellular